Reaction: H2O + N-Acetylneuraminate 9-phosphate <-> Phosphate + N-Acetylneuraminate (SABIO-RK)

Homo sapiens: N-acylneuraminate-9-phosphatase (EC 3.1.3.29), NANP (Q8TBE9). Source: Identification of the sequence encoding N-acetylneuraminate-9-phosphate phosphatase (PMID 16237198).
  H2O + N-Acetylneuraminate 9-phosphate => N-Acetylneuraminate + Phosphate; recombinant; pH 7.4, 37 °C; concentration(N-Acetylneuraminate 9-phosphate) 0 to 0.005 M, kcat/Km(N-Acetylneuraminate 9-phosphate) 6.22e+05 M^-1 s^-1, Vmax 0.001867 mol s^-1 g^-1, Km(N-Acetylneuraminate 9-phosphate) 9e-05 M
  H2O + N-Acetylneuraminate 9-phosphate => Phosphate + N-Acetylneuraminate; inhibited by Vanadate
Rattus norvegicus: N-acylneuraminate-9-phosphatase (EC 3.1.3.29), Nanp (Q5M969). Source: Identification of the sequence encoding N-acetylneuraminate-9-phosphate phosphatase (PMID 16237198).
  H2O + N-Acetylneuraminate 9-phosphate => N-Acetylneuraminate + Phosphate; tissue liver; pH 7.4, 37 °C; Km(N-Acetylneuraminate 9-phosphate) 0.00043 M
  H2O + N-Acetylneuraminate 9-phosphate => Phosphate + N-Acetylneuraminate; tissue liver; inhibited by Vanadate; IC50(Vanadate) 1.2e-05 M, concentration(N-Acetylneuraminate 9-phosphate) 5e-05 M
  N-Acetylneuraminate 9-phosphate + H2O => Phosphate + N-Acetylneuraminate; tissue liver; inhibited by Ca2+; IC50(Ca2+) 0.00045 M, concentration(N-Acetylneuraminate 9-phosphate) 5e-05 M
  N-Acetylneuraminate 9-phosphate + H2O => N-Acetylneuraminate + Phosphate; tissue liver; IC50(N-Acetylneuraminate) 0.015 M, concentration(N-Acetylneuraminate 9-phosphate) 5e-05 to 0.00025 M